mycinamicin III 3''-O-methyltransferase
Rhea reaction RHEA:31639

Enzyme classification: EC 2.1.1.237, mycinamicin III 3''-O-methyltransferase
Equation: mycinamicin III + S-adenosyl-L-methionine = mycinamicin IV + S-adenosyl-L-homocysteine + H(+)
Left side:
- mycinamicin III [mycinamicin III(1+)]: CHEBI:63308; formula C36H60NO11, charge 1; SMILES CC[C@H]1OC(=O)/C=C/[C@H](C)[C@@H](O[C@@H]2O[C@H](C)C[C@H]([NH+](C)C)[C@H]2O)[C@@H](C)C[C@@H](C)C(=O)/C=C/C=C/[C@@H]1CO[C@@H]1O[C@H](C)[C@@H](O)[C@@H](O)[C@H]1OC
- S-adenosyl-L-methionine [S-adenosyl-L-methionine zwitterion]: CHEBI:59789; formula C15H23N6O5S, charge 1; SMILES C[S+](CC[C@H]([NH3+])C(=O)[O-])C[C@H]1O[C@@H](n2cnc3c(N)ncnc32)[C@H](O)[C@@H]1O
Right side:
- mycinamicin IV [mycinamicin IV(1+)]: CHEBI:63310; formula C37H62NO11, charge 1; SMILES CC[C@H]1OC(=O)/C=C/[C@H](C)[C@@H](O[C@@H]2O[C@H](C)C[C@H]([NH+](C)C)[C@H]2O)[C@@H](C)C[C@@H](C)C(=O)/C=C/C=C/[C@@H]1CO[C@@H]1O[C@H](C)[C@@H](O)[C@@H](OC)[C@H]1OC
- S-adenosyl-L-homocysteine [S-adenosyl-L-homocysteine zwitterion]: CHEBI:57856; formula C14H20N6O5S, charge 0; SMILES Nc1ncnc2c1ncn2[C@@H]1O[C@H](CSCC[C@H]([NH3+])C(=O)[O-])[C@@H](O)[C@H]1O
- H(+) [hydron]: CHEBI:15378; formula H, charge 1; SMILES [H+]
Reaction SMILES (left to right): CC[C@H]1OC(=O)/C=C/[C@H](C)[C@@H](O[C@@H]2O[C@H](C)C[C@H]([NH+](C)C)[C@H]2O)[C@@H](C)C[C@@H](C)C(=O)/C=C/C=C/[C@@H]1CO[C@@H]1O[C@H](C)[C@@H](O)[C@@H](O)[C@H]1OC.C[S+](CC[C@H]([NH3+])C(=O)[O-])C[C@H]1O[C@@H](N2C=NC3=C2N=CN=C3N)[C@H](O)[C@@H]1O>>CC[C@H]1OC(=O)/C=C/[C@H](C)[C@@H](O[C@@H]2O[C@H](C)C[C@H]([NH+](C)C)[C@H]2O)[C@@H](C)C[C@@H](C)C(=O)/C=C/C=C/[C@@H]1CO[C@@H]1O[C@H](C)[C@@H](O)[C@@H](OC)[C@H]1OC.NC1=NC=NC2=C1N=CN2[C@@H]1O[C@H](CSCC[C@H]([NH3+])C(=O)[O-])[C@@H](O)[C@H]1O.[H+]
Status: approved, chemically balanced.
Cross-references: MetaCyc RXN-12800; KEGG R09823

Enzymes curated in Swiss-Prot (1 proteins, 1 organisms):
- Micromonospora griseorubida: mycF, Mycinamicin III 3''-O-methyltransferase (Q49492; experimental; PMID:19415708)

Literature: PMID:19415708
